A human signalling or metabolic network element (an asterisk marks a variant)

## Definition
(CNTN2,L1CAM,NRCAM,NCAM,APP,PTPRZ1) == CNTN2+CNTNAP2 -> (EPB41L3+SPTAN1+SPTBN2),KCNA1/2/4/6

## Steps
1. (CNTN2,L1CAM,NRCAM,NCAM,APP,PTPRZ1) (CNTN2, L1CAM, NRCAM, NCAM1, NCAM2, APP, PTPRZ1) forms a complex with CNTN2+CNTNAP2.
2. CNTN2+CNTNAP2 activates (EPB41L3+SPTAN1+SPTBN2),KCNA1/2/4/6 ((EPB41L3+SPTAN1+SPTBN2), (KCNA1, KCNA2, KCNA4, KCNA6)).

## Genes
CNTN2; contactin 2 (GeneID 6900)
L1CAM; L1 cell adhesion molecule (GeneID 3897)
NRCAM; neuronal cell adhesion molecule (GeneID 4897)
NCAM1; neural cell adhesion molecule 1 (GeneID 4684)
NCAM2; neural cell adhesion molecule 2 (GeneID 4685)
APP; amyloid beta precursor protein (GeneID 351)
PTPRZ1; protein tyrosine phosphatase receptor type Z1 (GeneID 5803)
CNTNAP2; contactin associated protein 2 (GeneID 26047)
EPB41L3; erythrocyte membrane protein band 4.1 like 3 (GeneID 23136)
SPTAN1; spectrin alpha, non-erythrocytic 1 (GeneID 6709)
SPTBN2; spectrin beta, non-erythrocytic 2 (GeneID 6712)
KCNA1; potassium voltage-gated channel subfamily A member 1 (GeneID 3736)
KCNA2; potassium voltage-gated channel subfamily A member 2 (GeneID 3737)
KCNA4; potassium voltage-gated channel subfamily A member 4 (GeneID 3739)
KCNA6; potassium voltage-gated channel subfamily A member 6 (GeneID 3742)

This network is CNTN2 interactions.
KEGG network element N01937, Homo sapiens
Type: Reference

## Network maps
IgSF CAM signaling (nt06546)

## Pathways
IGSF CAM signaling (hsa04517)

## References
Kalafatakis I et al. Implication of Contactins in Demyelinating Pathologies. Life (Basel) 11:life11010051 (2021) doi:10.3390/life11010051
Gao Y et al. Impact of Neurofascin on Chronic Inflammatory Demyelinating Polyneuropathy via Changing the Node of Ranvier Function: A Review. Front Mol Neurosci 14:779385 (2021) doi:10.3389/fnmol.2021.779385
Labasque M and Faivre-Sarrailh C. GPI-anchored proteins at the node of Ranvier. FEBS Lett 584:1787-92 (2010) doi:10.1016/j.febslet.2009.08.025
Gennarini G et al. The role of Gpi-anchored axonal glycoproteins in neural development and neurological disorders. Mol Cell Neurosci 81:49-63 (2017) doi:10.1016/j.mcn.2016.11.006
Komatsuya K et al. The Regulatory Roles of Cerebellar Glycosphingolipid Microdomains/Lipid Rafts. Int J Mol Sci 24:ijms24065566 (2023) doi:10.3390/ijms24065566
Chatterjee M et al. Contactins in the central nervous system: role in health and disease. Neural Regen Res 14:206-216 (2019) doi:10.4103/1673-5374.244776
